# Channel
Organism: Homo sapiens
Source: Wang, function

Members (22):
1. CACNA1A, CACNA1B, CACNA1C, CACNA1E, CLCA1, CLCA2, GJA1, GRIA1, GRIK1, ITPR1, KCNA1, KCNA2, KCNA4, KCND1, KCND2, KCNJ10, KCNJ2, KCNJ3, KCNJ4, ORAI1, RYR1, VDAC2